RIF1 (SGD:S000000479)
GO-CAM causal activity model. Organism: Saccharomyces cerevisiae S288C.

Annotated activities:
- RIF1 acts in DNA double-strand break processing (happens during G1 phase) [mutant phenotype: PMID 24692507]
- RIF1 acts in DNA replication initiation [genetic interaction: PMID 24532715]
- RIF1 acts in regulation of DNA stability [mutant phenotype: PMID 27820830]
- RIF1 acts in telomere maintenance [mutant phenotype: PMID 1577274]
- RIF1 acts in negative regulation of mitotic DNA replication initiation from late origin [mutant phenotype: PMID 27820830]
- RIF1 acts in silent mating-type cassette heterochromatin formation [mutant phenotype: PMID 1577274]
- RIF1 acts in DNA double-strand break processing (happens during G2 phase) [mutant phenotype: PMID 24692507]
- RIF1 acts in telomere capping [mutant phenotype: PMID 20523746]
- RIF1 acts in protein localization to chromosome, telomeric region (input GLC7) [mutant phenotype: PMID 29529242]
- RIF1 acts in negative regulation of DNA-templated DNA replication initiation [mutant phenotype: PMID 27820830]
- RIF1 has telomeric repeat DNA binding [direct assay: PMID 17656141]
Other statements:
- RIF1 (located in chromosome, telomeric region) [direct assay: PMID 9710643]
- RIF1 (part of shelterin complex) [physical interaction: PMID 23746845]